MNXR178623: RXNQT-4379.c

Reaction: 5-hydroxy-8-methoxypsoralen (MNXM488338) = 8-methoxypsoralen (MNXM489623)
Not balanced or not checked.
Compounds:
- 5-hydroxy-8-methoxypsoralen (MNXM488338; seedM:cpd29048)
- 8-methoxypsoralen (MNXM489623; seedM:cpd29047)

The same reaction in each source database:
- ModelSEED rxn28964 (RXNQT-4379.c): 8-methoxypsoralen = 5-hydroxy-8-methoxypsoralen
